Protein lipoylation via exogenous pathway in Klebsiella pneumoniae subsp. pneumoniae (strain ATCC 700721 / MGH 78578)

Class: Protein modification

Sub-pathway: protein N(6)-(lipoyl)lysine from lipoate
Step 1 of 2: Lipoate-protein ligase A, gene lplA (KPN78578_47600), UniProt A6TI00, EC 6.3.1.20
  L-lysyl-[lipoyl-carrier protein] + (R)-lipoate + ATP = N(6)-[(R)-lipoyl]-L-lysyl-[lipoyl-carrier protein] + AMP + diphosphate + H(+) [RHEA:49288]
  Location: Cytoplasm
  Evidence for the pathway: by sequence model
Step 2 of 2: Lipoate-protein ligase A, gene lplA (KPN78578_47600), UniProt A6TI00, EC 6.3.1.20
  L-lysyl-[lipoyl-carrier protein] + (R)-lipoate + ATP = N(6)-[(R)-lipoyl]-L-lysyl-[lipoyl-carrier protein] + AMP + diphosphate + H(+) [RHEA:49288]
  Location: Cytoplasm
  Evidence for the pathway: by sequence model
